# forkhead box protein N
KEGG ortholog K09407
Symbol: FOXN

[Diseases]
T-cell immunodeficiency congenital alopecia and nail dystrophy (H01181)

[Functional classification]
KEGG Orthology (KO) > Brite Hierarchies > Protein families: genetic information processing > Transcription factors
Transcription factors > Eukaryotic type > Helix-turn-helix > Fork head/winged helix developmental regulators

[Genes in model organisms]
Homo sapiens (human): FOXN3, FOXN4, FOXN2, FOXN1
Mus musculus (house mouse): Foxn4, Foxn2, Foxn1, Foxn3
Drosophila melanogaster (fruit fly): jumu
Rattus norvegicus (rat): Foxn1, Foxn4, Foxn2, Foxn3
Danio rerio (zebrafish): si:ch211-145o7.3, foxn2a, foxn1, foxn4, foxn2b, ches1, foxn3

[References]
Schuff M et al. Temporal and spatial expression patterns of FoxN genes in Xenopus laevis embryos. Int J Dev Biol 50:429-34 (2006) doi:10.1387/ijdb.052126ms
